dimethametryn
Homo sapiens, Comparative Toxicogenomics Database, MeSH C077544

Dimethametryn results in increased activity of protein:
- NR1I3 (PMID 28927721)
